Relations between molecules in a Homo sapiens pathway from PathBank.
The pairs below are inferred automatically from reactions and complexes. Any citations are for those, not for the pair itself.

Each of ATP, L-alanine is consumed under control of AARS1, AARS2.
ATP is used to produce adenosine 5'-monophosphate, diphosphate(4-).
L-alanine is used to produce adenosine 5'-monophosphate [PMID 911815, 1874447, 1998498, 2176490, 2785919, 3170595 and 23 more]; diphosphate(4-).
Each of AARS1, AARS2 controls production of adenosine 5'-monophosphate, diphosphate(4-).
ATP reacts with L-alanine.
Found in complexes with one another: FAU, RACK1, RPL10, RPL10A, RPL11, RPL12, RPL13, RPL13A, RPL14, RPL15, RPL17, RPL18, RPL18A, RPL19, RPL21, RPL22, RPL23, RPL23A, RPL24, RPL26, RPL27, RPL27A, RPL28, RPL29, RPL3, RPL30, RPL31, RPL32, RPL34, RPL35, RPL35A, RPL36, RPL36A, RPL37, RPL37A, RPL38, RPL39, RPL4, RPL41, RPL5, RPL6, RPL7, RPL7A, RPL8, RPL9, RPLP0, RPLP1, RPLP2, RPS10, RPS11, RPS12, RPS13, RPS14, RPS15, RPS15A, RPS16, RPS17, RPS18, RPS19, RPS2, RPS20, RPS21, RPS23, RPS24, RPS25, RPS26, RPS27, RPS28, RPS29, RPS3, RPS3A, RPS4X, RPS5, RPS6, RPS7, RPS8, RPS9, RPSA, UBA52 [PMID 11960984, 12777385, 14681386, 14681455, 14743216, 15883184 and 7 more].
Found in complexes with one another: FAU, RACK1, RPL10, RPL10A, RPL11, RPL12, RPL13, RPL13A, RPL14, RPL15, RPL17, RPL18, RPL18A, RPL19, RPL21, RPL22, RPL23, RPL23A, RPL24, RPL26, RPL27, RPL27A, RPL28, RPL29, RPL3, RPL30, RPL31, RPL32, RPL34, RPL35, RPL35A, RPL36, RPL36A, RPL37, RPL37A, RPL38, RPL39, RPL4, RPL41, RPL5, RPL6, RPL7, RPL7A, RPL8, RPL9P7, RPLP0, RPLP1, RPLP2, RPS10, RPS11, RPS12, RPS13, RPS14, RPS15, RPS15A, RPS16, RPS17, RPS18, RPS19, RPS2, RPS20, RPS21, RPS23, RPS24, RPS25, RPS26, RPS27, RPS28, RPS29, RPS3, RPS3A, RPS4X, RPS5, RPS6, RPS7, RPS8, RPS9, RPSA, UBA52 [PMID 12777385, 14681386, 14681455, 25901680, 26684695, 30075139 and 2 more].
Found in complexes with one another: FAU, RACK1, RPL10, RPL10A, RPL11, RPL12, RPL13, RPL13A, RPL14, RPL15, RPL17, RPL18, RPL18A, RPL19, RPL21, RPL22, RPL23, RPL23A, RPL24, RPL26, RPL27, RPL27A, RPL28, RPL29, RPL3, RPL30, RPL31, RPL32, RPL34, RPL35, RPL35A, RPL36, RPL36A, RPL37, RPL37A, RPL38, RPL39, RPL4, RPL41, RPL5, RPL6, RPL7, RPL7A, RPL8, RPL9P8, RPLP0, RPLP1, RPLP2, RPS10, RPS11, RPS12, RPS13, RPS14, RPS15, RPS15A, RPS16, RPS17, RPS18, RPS19, RPS2, RPS20, RPS21, RPS23, RPS24, RPS25, RPS26, RPS27, RPS28, RPS29, RPS3, RPS3A, RPS4X, RPS5, RPS6, RPS7, RPS8, RPS9, RPSA, UBA52 [PMID 12777385, 14681386, 14681455, 25901680, 26684695, 30075139 and 2 more].
Found in complexes with one another: RPS27A, RPS7 [PMID 14681386, 14681455, 15883184, 25901680, 30075139].
Found in complexes with one another: RPS7, UBB.
Found in complexes with one another: RPS7, UBC.

Genes (86): AARS1, AARS2, FAU, RACK1, RPL10, RPL10A, RPL11, RPL12, RPL13, RPL13A, RPL14, RPL15, RPL17, RPL18, RPL18A, RPL19, RPL21, RPL22, RPL23, RPL23A, RPL24, RPL26, RPL27, RPL27A, RPL28, RPL29, RPL3, RPL30, RPL31, RPL32, RPL34, RPL35, RPL35A, RPL36, RPL36A, RPL37, RPL37A, RPL38, RPL39, RPL4, RPL41, RPL5, RPL6, RPL7, RPL7A, RPL8, RPL9, RPL9P7, RPL9P8, RPLP0, RPLP1, RPLP2, RPS10, RPS11, RPS12, RPS13, RPS14, RPS15, RPS15A, RPS16, RPS17, RPS18, RPS19, RPS2, RPS20, RPS21, RPS23, RPS24, RPS25, RPS26, RPS27, RPS27A, RPS28, RPS29, RPS3, RPS3A, RPS4X, RPS5, RPS6, RPS7, RPS8, RPS9, RPSA, UBA52, UBB, UBC
Small molecules (4): ATP; L-alanine; adenosine 5'-monophosphate; diphosphate(4-)

Pathway: Protein Synthesis: Alanine